MNXR183669: reaction in the MetaNetX namespace

Reaction: 2 di-trans,octa-cis-undecaprenyl diphosphate + [(Chol-P-GalNAc)-(Chol-P-GalNAc)-(Rib-ol)-P-Glc-AATGal]n-PP-undecaprenol = (Chol-P-GalNAc)-(Chol-P-GalNAc)-(Rib-ol)-P-Glc-AATGal-PP-undecaprenol
Not balanced or not checked.
Compounds:
- di-trans,octa-cis-undecaprenyl diphosphate (MNXM1364683; chebi:58405), C55H89O7P2, charge -3, SMILES CC(C)=CCC/C(C)=C/CC/C(C)=C/CC/C(C)=C\CC/C(C)=C\CC/C(C)=C\CC/C(C)=C\CC/C(C)=C\CC/C(C)=C\CC/C(C)=C\CC/C(C)=C\COP(=O)([O-])OP(=O)([O-])[O-]
- [(Chol-P-GalNAc)-(Chol-P-GalNAc)-(Rib-ol)-P-Glc-AATGal]n-PP-undecaprenol (MNXM164405; metacycM:CPD-19329), C145H259N12O69P8*, charge -2, SMILES [*]O[C@@H]1[C@H](O)[C@@H](NC(C)=O)[C@@H](O[C@H]2[C@@H](O)[C@@H](COP(=O)([O-])OCC[N+](C)(C)C)O[C@@H](OC[C@H](O)[C@H](O)[C@H](O)COP(=O)([O-])OC[C@H]3O[C@@H](O[C@H]4[C@@H]([NH3+])[C@@H](C)O[C@H](O[C@@H]5[C@H](O)[C@@H](NC(C)=O)[C@@H](O[C@H]6[C@@H](O)[C@@H](COP(=O)([O-])OCC[N+](C)(C)C)O[C@@H](OC[C@H](O)[C@H](O)[C@H](O)COP(=O)([O-])OC[C@H]7O[C@@H](O[C@H]8[C@@H]([NH3+])[C@@H](C)O[C@@H](OP(=O)([O-])OP(=O)([O-])OC/C=C(/C)CC/C=C(/C)CC/C=C(/C)CC/C=C(/C)CC/C=C(/C)CC/C=C(/C)CC/C=C(/C)CC/C=C(/C)CC/C=C(\C)CC/C=C(\C)CCC=C(C)C)[C@@H]8NC(C)=O)[C@H](O)[C@@H](O)[C@@H]7O)[C@@H]6NC(C)=O)O[C@@H]5COP(=O)([O-])OCC[N+](C)(C)C)[C@@H]4NC(C)=O)[C@H](O)[C@@H](O)[C@@H]3O)[C@@H]2NC(C)=O)O[C@@H]1COP(=O)([O-])OCC[N+](C)(C)C
- (Chol-P-GalNAc)-(Chol-P-GalNAc)-(Rib-ol)-P-Glc-AATGal-PP-undecaprenol (MNXM163975; metacycM:CPD-19328), C100H175N6O38P5, charge -2, SMILES CC(=O)N[C@H]1[C@@H](O[C@H]2[C@@H](O)[C@@H](COP(=O)([O-])OCC[N+](C)(C)C)O[C@@H](OC[C@H](O)[C@H](O)[C@H](O)COP(=O)([O-])OC[C@H]3O[C@@H](O[C@H]4[C@@H]([NH3+])[C@@H](C)O[C@@H](OP(=O)([O-])OP(=O)([O-])OC/C=C(/C)CC/C=C(/C)CC/C=C(/C)CC/C=C(/C)CC/C=C(/C)CC/C=C(/C)CC/C=C(/C)CC/C=C(/C)CC/C=C(\C)CC/C=C(\C)CCC=C(C)C)[C@@H]4NC(C)=O)[C@H](O)[C@@H](O)[C@@H]3O)[C@@H]2NC(C)=O)O[C@H](COP(=O)([O-])OCC[N+](C)(C)C)[C@H](O)[C@@H]1O

The same reaction in each source database:
- ModelSEED rxn40792: (Chol-P-GalNAc)-(Chol-P-GalNAc)-(Rib-ol)-P-Glc-AATGal-PP-undecaprenol = 2 H+ + 2 Bactoprenyl diphosphate + CPD-19329
